MNXR119314: acetyl-CoA coutarate acyltransferase

Reaction: acetyl-CoA (MNXM1104266) + (2R,3S)-trans-coutaric acid (MNXM120600) = 2-O-acetyl-3-O-trans-coutarate (MNXM116932) + 2 H(+) (MNXM1) + CoA (MNXM727276)
Mass and charge balanced.
Compounds:
- acetyl-CoA (MNXM1104266; chebi:57288), C23H34N7O17P3S, charge -4, SMILES CC(=O)SCCNC(=O)CCNC(=O)[C@H](O)C(C)(C)COP(=O)([O-])OP(=O)([O-])OC[C@H]1O[C@@H](N2C=NC3=C2N=CN=C3N)[C@H](O)[C@@H]1OP(=O)([O-])[O-]
- (2R,3S)-trans-coutaric acid (MNXM120600; chebi:76095), C13H12O8, charge 0, SMILES O=C(/C=C/C1=CC=C(O)C=C1)O[C@H](C(=O)O)[C@@H](O)C(=O)O
- 2-O-acetyl-3-O-trans-coutarate (MNXM116932; metacycM:CPD-16579), C15H12O9, charge -2, SMILES CC(=O)O[C@@H](C(=O)[O-])[C@H](OC(=O)/C=C/C1=CC=C(O)C=C1)C(=O)[O-]
- H(+) (MNXM1; mnx:PROTON), H, charge 1, SMILES [H+]
- CoA (MNXM727276; chebi:57287), C21H32N7O16P3S, charge -4, SMILES CC(C)(COP(=O)([O-])OP(=O)([O-])OC[C@H]1O[C@@H](N2C=NC3=C2N=CN=C3N)[C@H](O)[C@@H]1OP(=O)([O-])[O-])[C@@H](O)C(=O)NCCC(=O)NCCS
EC numbers: 2.3.1

The same reaction in each source database:
- MetaCyc RXN-15360 (acetyl-CoA coutarate acyltransferase): trans-coutarate + acetyl-CoA => 2-O-acetyl-3-O-trans-coutarate + coenzyme A
- ModelSEED rxn47710 (acetyl-CoA coutarate acyltransferase): Acetyl-CoA + (2R,3S)-trans-coutarate = CoA + 2-O-acetyl-3-O-trans-(p-coumaroyl)-meso-tartarate
